GINsim logical model, repository sybila/biodivine-boolean-models: JASV_24Jul2019 (part 2 of 2)

- ETC: levels 0-2. This node represents the enzymes of the Electron Transport Chain located in the internal mitochondrial membrane, which transfer electrons from reducen coenzimes to O2. Several evidences point to the importance of this pathway on T cell activation [2], [3]. At some metabolic situations it generates ROS [4], [5].  It is a multilevel node. The ROS production occurs at level 2.
- ATPSyn: levels 0-1. This node represent the ATP synthase enzyme complex, located at the internal mitochondrial membrane. It is a redox sensitive node [4], [5], [6].
- P38: levels 0-1. This node represents P38, a MAPK important in the activation of T cells.
- ERK: levels 0-1. This node represents the Extracellular regulated Kinase, a MAPK. It is an important regulator of T cells activation and proliferation [2], [3].
- FOS: levels 0-1. This node represents the subunit FOS, a component of the AP1 transcription factor.
- cJUN: levels 0-1. This node represents the subunit JUN, a component of the AP1 transcription factor.
- JNK: levels 0-1. This node represents the c-Jun N-terminal kinase, a MAPK important in the activation of the AP1 transcription factor.
- HIF1A: levels 0-1. This node represents the hypoxia-inducible factor 1 alpha protein. It is an important mediator of the metabolic shift towards aerobic glycolysis in T cells during activation [2], [3].
- cMYC: levels 0-1. This node represents the transcription factor MYC. It is an important regulator of the metabolic shift required for T cells activation and proliferation.
- FOXO: levels 0-1. This node represents the Forkhead transcription factor 1, which is important in the homeostatic survival of naive T cells [2], [3].
- AP1: levels 0-1. This node represents the transcription factor AP1. It is composed of the subunits FOS and JUN. It is an important transcriptional regulator of T cell fate upon stimulation. In combination with AP1 it promotes activation, but alone it promotes anergy [3], [4].
- NFkB: levels 0-1. This node represents the transcription factor NFkB. It is a combination of multiple heterodimers of p50, p65 and c-Rel. It is an important factor for the T cell activation upon stimulation or antigen encounter [2], [3], [4].
- NFAT: levels 0-1. This node represents the Nuclear Factor of Activated T cells. It is an important transcriptional regulator of T cell fate upon stimulation [2], [3]. In combination with AP1 it promotes activation, but alone it promotes anergy [4].
- IL2: levels 0-1. This node represents the cytokine Interleukin-2. It is a marker of T cell activator, and also a mediator of T cells growth and proliferation.
- CD69: levels 0-1. This node represents the early activation marker of T cells CD69. It is a type II C-type lectin involved in lymphocyte migration and cytokine secretion.
- QUIESCENCE: levels 0-1. This node represents the phenotype of resting naive T cells. It is defined as an unique configuration of metabolic and signaling pathways; which results in a basal oxidative metabolism supported mainly by the mitochondria
- ACTIVATION: levels 0-1. This node represents the phenotype of activated T cells. It is defined as an unique configuration of metabolic and signaling pathways; which results in Warburg metabolism of proliferative cells supported mainly by the cytosol.
- ANERGY: levels 0-1. This node represents the phenotype of anergic T cells. It is defined as an unique configuration of metabolic and signaling pathway activities; which results in an incomplete activation and no response.
- METABOLIC_ANERGY: levels 0-1. This node represents the phenotype of metabolically anergic T cells. It is defined as an unique configuration of metabolic and signaling pathways; which results in a cell not ready for proliferation upon stimulation.

Logical rules
- LCK: level 1 if (TCR and CD28 and (SHP2 or not SHP2)) or (TCR and not CD28 and not SHP2); otherwise 0
   inputs: SHP2 (inhibits), CD28 (activates), TCR (activates)
   PMID 22723799
- FYN: level 1 if TCR; otherwise 0
   inputs: TCR (activates)
   PMID 15489916
- ZAP70: level 1 if (LCK and FYN and CD28 and (not SHP2 or SHP2) and not cROS) or (not LCK and FYN and CD28 and not SHP2 and not cROS) or (LCK and not FYN and CD28 and not SHP2 and not cROS); otherwise 0
   inputs: SHP2 (inhibits), cROS (inhibits), LCK (activates), CD28 (activates), FYN (activates)
   PMID 1423621, PMID 16273097, PMID 25287889, PMID 11744042
- LAT: level 1 if ZAP70 and not cROS; otherwise 0
   inputs: ZAP70 (activates), cROS (inhibits)
   PMID 9489702, PMID 10657671, PMID 11756537
- SLP76: level 1 if LAT and ZAP70; otherwise 0
   inputs: LAT (activates), ZAP70 (activates)
   PMID 8702662, PMID 10021361
- ITK: level 1 if SLP76 and (VAV1 or LCK or ZAP70 or LAT or PI3K); otherwise 0
   inputs: LAT (activates), PI3K (activates), ZAP70 (activates), LCK (activates), VAV1 (activates), SLP76 (activates)
   PMID 11994416, PMID 9584150, PMID 15771581
- VAV1: level 1 if ITK and SLP76; otherwise 0
   inputs: SLP76 (activates), ITK (activates)
   PMID 11994416, PMID 17050525, PMID 10849438
- RASGRP: level 1 if DAG and PKCTH; otherwise 0
   inputs: PKCTH (activates), DAG (activates)
   PMID 15899849
- SOS: level 1 if GRB2 and RAS; otherwise 0
   inputs: GRB2 (activates), RAS (activates)
   PMID 9846483, PMID 17283063
- GRB2: level 1 if LAT; otherwise 0
   inputs: LAT (activates)
   PMID 9846483, PMID 8479536
- PLCg: level 1 if SLP76 and ITK and LAT; otherwise 0
   inputs: LAT (activates), SLP76 (activates), ITK (activates)
   PMID 17148460, PMID 11994416
- PI3K: level 1 if (SLP76 and CD28 and (not CBLB or CBLB)) or (not SLP76 and CD28 and not CBLB) or (SLP76 and not CD28 and not CBLB); otherwise 0
   inputs: CD28 (activates), CBLB (inhibits), SLP76 (activates)
   PMID 11994416, PMID 8183372, PMID 12121659
- PIP3: level 1 if PI3K and not PTEN; otherwise 0
   inputs: PI3K (activates), PTEN (inhibits)
   PMID 12670391, PMID 30692200
- PDK: level 1 if PIP3 or PKCTH; otherwise 0
   inputs: PKCTH (activates), PIP3 (activates)
   PMID 19122654, PMID 28152304, PMID 23183047
- DAG: level 1 if PLCg; otherwise 0
   inputs: PLCg (activates)
   PMID 17548359
- PKCTH: level 1 if DAG and LCK and PDK; otherwise 0
   inputs: PDK (activates), DAG (activates), LCK (activates)
   PMID 17548359, PMID 17544292
- RAC1: level 1 if TRPM2 or VAV1; otherwise 0
   inputs: TRPM2 (activates), VAV1 (activates)
   PMID 15258578, PMID 30007118, PMID 24598074
- AKT: level 1 if PIP3 and PDK and TORC2; otherwise 0
   inputs: PDK (activates), PIP3 (activates), TORC2 (activates)
   PMID 12121659, PMID 18354169, PMID 15718470, PMID 28137869, PMID 29523440, PMID 29109121
- NOX2: level 1 if RAC1 and PKCTH and ERK and P38 and cNADPH_NADP; otherwise 0
   inputs: cNADPH_NADP (regulates), PKCTH (activates), P38 (activates), ERK (activates), RAC1 (activates)
   PMID 15258578, PMID 25081034, PMID 19028840, PMID 29757466
- DUOX1: level 1 if cCa and PKCTH; otherwise 0
   inputs: PKCTH (activates), cCa (regulates)
   PMID 20682913
- SHP2: level 1 if not (cROS or LCK); otherwise 0
   inputs: cROS (regulates), LCK (inhibits)
   PMID 17982034, PMID 20682913
- PTEN: level 1 if not (cROS or LCK or AKT); otherwise 0
   inputs: AKT (inhibits), cROS (regulates), LCK (inhibits)
   PMID 15534200
- CBLB: level 1 if not LCK; otherwise 0
   inputs: LCK (inhibits)
   PMID 11087752, PMID 12193687
- RAS: level 1 if RASGRP or SOS; otherwise 0
   inputs: SOS (activates), RASGRP (activates)
   PMID 10807788, PMID 9582122, PMID 15899849, PMID 9846483, PMID 17283063
- TRPM2: level 1 if cROS; otherwise 0
   inputs: cROS (activates)
   PMID 26839633, PMID 24009611, PMID 23302782, PMID 23077651, PMID 22547068, PMID 15952035
- PMCA: level 1 if not STIM; otherwise 0
   inputs: STIM (inhibits)
   PMID 22246182, PMID 14966303
- ORAI1: level 1 if STIM and not cROS; otherwise 0
   inputs: STIM (activates), cROS (inhibits)
   PMID 20354224, PMID 19754898, PMID 16582901
- IP3: level 1 if PLCg; otherwise 0
   inputs: PLCg (activates)
   PMID 26052328, PMID 23805141
- IP3R: level 1 if IP3 or cROS; otherwise 0
   inputs: cROS (activates), IP3 (activates)
   PMID 26052328, PMID 30228182
- STIM: level 1 if IP3R or cROS; otherwise 0
   inputs: IP3R (activates), cROS (activates)
   PMID 15866891, PMID 16005298, PMID 24053140, PMID 28900911
- CALM: level 1 if cCa; otherwise 0
   inputs: cCa (activates)
   PMID 19290928
- CALN: level 1 if CALM; otherwise 0
   inputs: CALM (activates)
   PMID 1715244, PMID 27941787, PMID 11015619
- RAF: level 1 if RAS; otherwise 0
   inputs: RAS (activates)
   PMID 9826444, PMID 14737111, PMID 19542438
- MEK: level 1 if RAF; otherwise 0
   inputs: RAF (activates)
   PMID 19542438, PMID 12899942
- MAP3K11: level 1 if HPK1; otherwise 0
   inputs: HPK1 (activates)
   PMID 10713178, PMID 10849438
- MAP2K4: level 1 if MAP3K11 or ASK1; otherwise 0
   inputs: MAP3K11 (activates), MAP3K5 (activates)
   PMID 29248490, PMID 10785355
- MKK3: level 1 if ASK1; otherwise 0
   inputs: MAP3K5 (activates)
   PMID 8974401
- MAP3K5: level 1 if not cTRX; otherwise 0
   inputs: cTRX (inhibits)
   PMID 18206122, PMID 11274345, PMID 17883330
- HPK1: level 1 if LAT; otherwise 0
   inputs: LAT (activates)
   PMID 10849438
- HV1: level 1 if cROS; otherwise 0
   inputs: cROS (activates)
   PMID 28013412, PMID 23798303, PMID 24890927, PMID 20139987, PMID 25425665, PMID 29643227
- mCa: level 2 if cCa:2; level 1 if cCa:1; otherwise 0
   inputs: cCa (regulates)
   PMID 20668216, PMID 30622345, PMID 29032101, PMID 30982525, PMID 26100311, PMID 29030115
- mROS: level 2 if (not (mPRX or mGPX) and (cROS or ETC or mGR or mTR)) or (cROS and (mPRX or mGPX or ETC or mGR or mTR)); level 1 if ((not mPRX and mGPX) or (mPRX and not mGPX)) and (ETC or mGR or mTR) and not cROS; otherwise 0
   inputs: mTR (activates), cROS (activates), mGPX (inhibits), mPRX (inhibits), ETC (activates), mGR (activates)
   PMID 23415911, PMID 23880762, PMID 30466061, PMID 30057684, PMID 19061483, PMID 27965578
- mQH2_Q: level 2 if ETC and mdH; level 1 if ETC and not mdH; otherwise 0
   inputs: ETC (regulates), mdH (activates)
   PMID 19061483, PMID 27085844
- mNADH_NAD: level 2 if (KrebsCycle or mPDH or FAO) and not ETC; level 1 if (KrebsCycle or mPDH or FAO) and ETC; otherwise 0
   inputs: KrebsCycle (regulates), FAO (activates), ETC (inhibits), mPDH (activates)
   PMID 28648096, PMID 20175987, PMID 23442855, PMID 19061483
- mGSH_GSSG: level 2 if mGR and not mGPX; level 1 if mGR and mGPX; otherwise 0
   inputs: mGPX (inhibits), mGR (activates)
   PMID 25701705, PMID 28558477
- mdH: level 2 if ETC and not ATPSyn; level 1 if ETC and ATPSyn; level 1 if active inputs are exactly {}; otherwise 0
   inputs: ATPSyn (inhibits), ETC (regulates)
   PMID 29626541, PMID 19061483
- mNADPH_NADP: level 2 if (mNNT:2 and not mIDH2) or (mNNT:2 and mIDH2) or (mNNT:1 and mIDH2); level 1 if (not mNNT and mIDH2) or (mNNT:1 and not mIDH2); otherwise 0
   inputs: mNNT (regulates), mIDH2 (activates)
   PMID 28648096, PMID 20175987, PMID 23442855
- mNNT: level 2 if (mNADH_NAD:2 and mdH:2) or (mNADH_NAD:1 and mdH:2) or (mNADH_NAD:2 and mdH:1); level 1 if mNADH_NAD:1 and mdH:1; otherwise 0
   inputs: mdH (regulates), mNADH_NAD (regulates)
   PMID 28648096, PMID 16730324, PMID 20007326
- mIDH2: level 1 if KrebsCycle; otherwise 0
   inputs: KrebsCycle (activates)
   PMID 28648096, PMID 20007326
- mGPX: level 2 if mGSH_GSSG:2 and not mROS; level 1 if mGSH_GSSG:1 and not mROS; otherwise 0
   inputs: mROS (inhibits), mGSH_GSSG (regulates)
   PMID 23397885
- mGR: level 2 if mGSH_GSSG:2 and (mNADPH_NADP:1 or mNADPH_NADP:2); level 1 if (mNADPH_NADP:1 and not mGSH_GSSG) or (mNADPH_NADP:1 and mGSH_GSSG:1) or (mNADPH_NADP:2 and not mGSH_GSSG) or (mNADPH_NADP:2 and mGSH_GSSG:1); otherwise 0
   inputs: mNADPH_NADP (regulates), mGSH_GSSG (regulates)
   PMID 25701705
- mPDHP: level 1 if mCa and not mNADH_NAD; otherwise 0
   inputs: mCa (activates), mNADH_NAD (inhibits)
   PMID 30982525
- mTR: level 2 if mTRX:2 and mNADPH_NADP:2; level 1 if (mNADPH_NADP:1 and not mTRX) or (mNADPH_NADP:1 and mTRX:1) or (mNADPH_NADP:2 and not mTRX) or (mNADPH_NADP:2 and mTRX:1) or (mNADPH_NADP:1 and mTRX:2); otherwise 0
   inputs: mNADPH_NADP (regulates), mTRX (regulates)
   PMID 29278740, PMID 25701705, PMID 20175987
- mTRX: level 2 if mTR and not mROS; level 1 if mTR and mROS:1; otherwise 0
   inputs: mTR (regulates), mROS (regulates)
   PMID 23397885, PMID 25701705
- mPRX: level 1 if (mTRX and not mROS) or (mTRX:2 and mROS); otherwise 0
   inputs: mTRX (regulates), mROS (inhibits)
   PMID 23397885
- mShuttle: level 1 if mIDH2 and mNADPH_NADP; otherwise 0
   inputs: mNADPH_NADP (activates), mIDH2 (activates)
   PMID 28648096, PMID 20007326
- mPDH: level 1 if (mPDHP or PYR) and not mPDHK and not mNADH_NAD; otherwise 0
   inputs: PYR (activates), mPDHK (inhibits), mNADH_NAD (inhibits), mPDHP (activates)
   PMID 30982525
- mPDHK: level 1 if not mNADH_NAD and HIF1A; otherwise 0
   inputs: HIF1A (activates), mNADH_NAD (inhibits)
   PMID 16517405, PMID 25437876
- mATP_ADP: level 1 if ATPSyn; otherwise 0
   inputs: ATPSyn (activates)
   PMID 25229666
- cCa: level 2 if (IP3R and ORAI1 and TRPM2 and not PMCA) or (IP3R and ORAI1 and not TRPM2 and not PMCA) or (IP3R and not ORAI1 and TRPM2 and not PMCA); level 1 if (IP3R and not ORAI1 and not TRPM2 and not PMCA) or (not IP3R and not ORAI1 and TRPM2 and not PMCA) or (not IP3R and ORAI1 and TRPM2 and not PMCA) or (not IP3R and ORAI1 and not TRPM2 and not PMCA); level 1 if active inputs are exactly {}; otherwise 0
   inputs: TRPM2 (activates), IP3R (activates), ORAI1 (activates), PMCA (inhibits)
   PMID 29030115, PMID 30622345, PMID 26100311, PMID 23408835
- cROS: level 2 if (not (cPRX or cGPX) and (NOX2 or mROS or DUOX1 or cTR or cGR)) or (mROS and (cPRX or cGPX or NOX2 or DUOX1 or cTR or cGR)); level 1 if ((cPRX and not cGPX) or (not cPRX and cGPX)) and (NOX2 or DUOX1 or cTR or cGR) and not mROS; otherwise 0
   inputs: DUOX1 (activates), cTR (activates), NOX2 (activates), cPRX (inhibits), mROS (activates), cGR (activates), cGPX (inhibits)
   PMID 17982034, PMID 27965578
- cNADPH_NADP: level 2 if (mShuttle and PPP and GLUTAMINOLYSIS) or (not mShuttle and PPP and GLUTAMINOLYSIS) or (mShuttle and not PPP and GLUTAMINOLYSIS) or (mShuttle and PPP and not GLUTAMINOLYSIS); level 1 if (mShuttle and not PPP and not GLUTAMINOLYSIS) or (not mShuttle and PPP and not GLUTAMINOLYSIS) or (not mShuttle and not PPP and GLUTAMINOLYSIS); otherwise 0
   inputs: PPP (activates), GLUTAMINOLYSIS (activates), mShuttle (activates)
   PMID 28648096, PMID 20175987, PMID 23442855
- cGSH_GSSG: level 2 if cGR and not cGPX; level 1 if cGR and cGPX; otherwise 0
   inputs: cGR (activates), cGPX (inhibits)
   PMID 30232291, PMID 25701705
- cATP_ADP: level 1 if GLYCOLYSIS; otherwise 0
   inputs: GLYCOLYSIS (activates)
   PMID 20814441
- AMP_ATP: level 1 if not cATP_ADP and not GLYCOLYSIS; otherwise 0
   inputs: GLYCOLYSIS (inhibits), cATP_ADP (inhibits)
   PMID 20814441
- cTRX: level 2 if cTR and not cROS; level 1 if cTR and cROS:1; level 1 if active inputs are exactly {}; otherwise 0
   inputs: cTR (regulates), cROS (regulates)
   PMID 29749372, PMID 23397885
- cGR: level 2 if cGSH_GSSG:2 and (cNADPH_NADP:1 or cNADPH_NADP:2); level 1 if (cNADPH_NADP:1 and not cGSH_GSSG) or (cNADPH_NADP:1 and cGSH_GSSG:1) or (cNADPH_NADP:2 and not cGSH_GSSG) or (cNADPH_NADP:2 and cGSH_GSSG:1); otherwise 0
   inputs: cNADPH_NADP (regulates), cGSH_GSSG (regulates)
   PMID 25701705
- cGPX: level 2 if cGSH_GSSG:2 and not cROS; level 1 if cGSH_GSSG:1 and not cROS; otherwise 0
   inputs: cGSH_GSSG (regulates), cROS (inhibits)
   PMID 23397885
- cTR: level 2 if cTRX:2 and cNADPH_NADP:2; level 1 if (cNADPH_NADP:1 and not cTRX) or (cNADPH_NADP:1 and cTRX:1) or (cNADPH_NADP:2 and not cTRX) or (cNADPH_NADP:2 and cTRX:1) or (cNADPH_NADP:1 and cTRX:2); otherwise 0
   inputs: cTRX (regulates), cNADPH_NADP (regulates)
   PMID 29278740, PMID 25701705, PMID 20175987
- cPRX: level 1 if cTRX and not (cROS and LCK); otherwise 0
   inputs: cTRX (regulates), cROS (inhibits), LCK (inhibits)
   PMID 23397885
- TORC1: level 1 if (PDK or AKT) and not AMPK; otherwise 0
   inputs: PDK (activates), AKT (activates), AMPK (inhibits)
   PMID 23183047, PMID 24076634, PMID 21233853, PMID 14668532, PMID 30320109, PMID 25893604
- TORC2: level 1 if PIP3; otherwise 0
   inputs: PIP3 (activates)
   PMID 21310961, PMID 30320109, PMID 25893604, PMID 22517423
- SGK: level 1 if PDK and TORC2; otherwise 0
   inputs: PDK (activates), TORC2 (activates)
   PMID 11154281, PMID 22517423
- LKB: level 1 if LCK; otherwise 0
   inputs: LCK (activates)
   PMID 21930968, PMID 21487392
- AMPK: level 1 if (LKB or CAMK2 or AMP_ATP) and not cATP_ADP; otherwise 0
   inputs: CAMK2 (activates), AMP_ATP (activates), LKB (activates), cATP_ADP (inhibits)
   PMID 21670147, PMID 18719600, PMID 16818670, PMID 23310952, PMID 21892142, PMID 25360847
- CAMK2: level 1 if CALM; otherwise 0
   inputs: CALM (activates)
   PMID 15843557
- PHD: level 1 if not cROS and not KrebsCycle; otherwise 0
   inputs: KrebsCycle (inhibits), cROS (inhibits)
   PMID 20199358, PMID 24491179, PMID 23535595
- IKK: level 1 if PKCTH or CAMK2 or MAP3K11; otherwise 0
   inputs: CAMK2 (activates), PKCTH (activates), MAP3K11 (activates)
   PMID 10713178, PMID 10733597
- IkB: level 1 if not IKK; otherwise 0
   inputs: IKK (inhibits)
   PMID 7594468
- PKCA: level 1 if cCa; otherwise 0
   inputs: cCa (activates)
   PMID 26826124, PMID 1388136, PMID 30048879
- CPT1: level 1 if not FAS; otherwise 0
   inputs: FAS (inhibits)
   PMID 30619240, PMID 22206904, PMID 25001241
- PYR: level 1 if GLYCOLYSIS and not mPDH; otherwise 0
   inputs: GLYCOLYSIS (activates), mPDH (inhibits)
   PMID 30619240
- AcetylCoA: level 1 if (mPDH or FAO) and not FAS; otherwise 0
   inputs: FAO (activates), mPDH (activates), FAS (inhibits)
   PMID 30619240
- GLUT1: level 1 if HIF1A or cMYC; otherwise 0
   inputs: cMYC (activates), HIF1A (activates)
   PMID 30619240
- GLYCOLYSIS: level 1 if HIF1A or cMYC; otherwise 0
   inputs: cMYC (activates), HIF1A (activates)
   PMID 12121659, PMID 30619240
- FAO: level 1 if CPT1; otherwise 0
   inputs: CPT1 (activates)
   PMID 19494812
- FAS: level 1 if TORC1 and not AMPK; otherwise 0
   inputs: TORC1 (activates), AMPK (inhibits)
   PMID 24567531, PMID 25592731
- GLUTAMINOLYSIS: level 1 if cMYC; otherwise 0
   inputs: cMYC (activates)
   PMID 22195744, PMID 20554958
- PPP: level 1 if cMYC; otherwise 0
   inputs: cMYC (activates)
   PMID 22195744
- KrebsCycle: level 2 if mCa and (AcetylCoA or GLUTAMINOLYSIS) and not mNADH_NAD; level 1 if (AcetylCoA or GLUTAMINOLYSIS) and not mCa and not mNADH_NAD; otherwise 0
   inputs: mCa (activates), AcetylCoA (activates), GLUTAMINOLYSIS (activates), mNADH_NAD (inhibits)
   PMID 30982525, PMID 22195744
- ETC: level 2 if mNADH_NAD and mQH2_Q; level 1 if (not mNADH_NAD and mQH2_Q) or (mNADH_NAD:1 and not mQH2_Q) or (mNADH_NAD:2 and not mQH2_Q); level 1 if active inputs are exactly {}; otherwise 0
   inputs: mQH2_Q (activates), mNADH_NAD (regulates)
   PMID 16818739, PMID 22206904, PMID 12471050, PMID 19061483, PMID 27085844, PMID 30982525
- ATPSyn: level 1 if mdH and not mROS and not mCa; otherwise 0
   inputs: mCa (inhibits), mROS (inhibits), mdH (regulates)
   PMID 22889218, PMID 28522037, PMID 23312134, PMID 19061483, PMID 27085844
- P38: level 1 if MKK3 or ZAP70; otherwise 0
   inputs: MKK3 (activates), ZAP70 (activates)
   PMID 12670401, PMID 16542479, PMID 25151490, PMID 18451303, PMID 10924852, PMID 16799472
- ERK: level 1 if MEK; otherwise 0
   inputs: MEK (activates)
   PMID 19017950, PMID 26990855
- FOS: level 1 if ERK or P38; otherwise 0
   inputs: P38 (activates), ERK (activates)
   PMID 12972619, PMID 15708845
- cJUN: level 1 if JNK and cTRX; otherwise 0
   inputs: cTRX (regulates), JNK (activates)
   PMID 25680272, PMID 10970869
- JNK: level 1 if MAP2K4; otherwise 0
   inputs: MAP2K4 (activates)
   PMID 24673683, PMID 12670401, PMID 10924852
- HIF1A: level 1 if TORC1 or not PHD; otherwise 0
   inputs: TORC1 (activates), PHD (inhibits)
   PMID 23183047, PMID 24076634
- cMYC: level 1 if TORC1 and ERK; otherwise 0
   inputs: TORC1 (activates), ERK (activates)
   PMID 21704229, PMID 22195744, PMID 30619240, PMID 8035827
- FOXO: level 1 if not AKT and not SGK and AMPK; otherwise 0
   inputs: AKT (inhibits), AMPK (activates), SGK (inhibits)
   PMID 18391970, PMID 19658095
- AP1: level 1 if FOS and cJUN; otherwise 0
   inputs: cJUN (activates), FOS (activates)
   PMID 25680272, PMID 10970869
- NFkB: level 1 if not (cROS or IkB) and PKCA; otherwise 0
   inputs: PKCA (activates), cROS (inhibits), IkB (inhibits)
   PMID 26826124, PMID 21199863, PMID 11714266
- NFAT: level 1 if CALN; otherwise 0
   inputs: CALN (activates)
   PMID 20725108, PMID 12975316, PMID 25680272
- IL2: level 1 if AP1 and NFAT and NFkB; otherwise 0
   inputs: NFkB (activates), AP1 (activates), NFAT (activates)
   PMID 23352221
- CD69: level 1 if NFkB and HIF1A; otherwise 0
   inputs: HIF1A (activates), NFkB (activates)
   PMID 28507790, PMID 7665567, PMID 19841192
- QUIESCENCE: level 1 if FOXO and not (AP1 or NFkB or NFAT or cMYC); otherwise 0
   inputs: FOXO (activates), cMYC (inhibits), NFkB (inhibits), AP1 (inhibits), NFAT (inhibits)
   PMID 23601682
- ACTIVATION: level 1 if AP1 and NFAT and NFkB and GLYCOLYSIS and GLUTAMINOLYSIS and not FAO and FAS and PPP and not ATPSyn; otherwise 0
   inputs: NFkB (activates), ATPSyn (inhibits), AP1 (activates), GLYCOLYSIS (activates), NFAT (activates), PPP (activates), GLUTAMINOLYSIS (activates), FAO (inhibits), FAS (activates)
   PMID 19132916, PMID 23601682
- ANERGY: level 1 if NFAT and not FOXO and not AP1 and not NFkB; otherwise 0
   inputs: FOXO (inhibits), NFkB (inhibits), AP1 (inhibits), NFAT (activates)
   PMID 26256793, PMID 24115444, PMID 19841171, PMID 19494254
- METABOLIC_ANERGY: level 1 if GLYCOLYSIS and KrebsCycle and not (FAS and GLUTAMINOLYSIS); otherwise 0
   inputs: KrebsCycle (activates), GLYCOLYSIS (activates), GLUTAMINOLYSIS (inhibits), FAS (inhibits)
   PMID 26256793, PMID 24115444, PMID 19841171